BioModels BIOMD0000001038: Alharbi2019 - Tumor-normal-vitamins model (TNVM) of the effects of vitamins on delaying the growth of tumor cells

Organism: Homo sapiens
Publication: doi:10.1109/ACCESS.2019.2940060
Annotated as: GO:0002347, EFO:0002755, NCIT:C18670, DOID:162, NCIT:C16016, NCIT:C15824

This ordinary differential equation model of the interactions between tumor and normal cells, in the presence of a regular rate of vitamins, is based on the publication: S. A. Alharbi and A. S. Rambely, "Dynamic Simulation for Analyzing the Effects of the Intervention of Vitamins on Delaying the Growth of Tumor Cells," in IEEE Access, vol. 7, pp. 128816-128827, 2019 doi: 10.1109/ACCESS.2019.2940060.
Comment: This TNVM model is described by the system of equations presented in (10), in the publication manuscript. Reproduction of Fig. 11 was achieved by swapping the values of gamma and beta2 stated in the manuscript, i.e. gamma = 0.9817 and beta2 = 0.2291.
Abstract: The natural sources of the vitamins, which come from a balanced diet (as recommended by the World Cancer Research Fund and the American Institute for Cancer Research) contribute to protecting the body from advancing progressive of cancer stages. Thus, in this study, we analyze the effect of the intervention of vitamins on delaying the growth of cancer cells based on the dynamics of a normal cell cycle when the tumor cells appear in a tissue as a resulting for progressing abnormal cells due to the weak response of the immune system. We developed a mathematical model, called tumor-normal-vitamins model (TNVM), which is governed by a system of ordinary differential equations and refers to two main populations normal cells and tumor cells. This model considers the intervention of vitamins as a moderating factor within thirty days. The models are discussed analytically and numerically by utilizing the Runge-Kutta method to simulate them. The results of the analysis and simulation of free model illustrate that the model will be stable if the tumor cells succeed in eliminating normal cells in the tissue. Whereas, the analysis and simulation of the TNVM showed a case of coexistence between normal cells and tumor cells occur if an individual consumes a regular rate of vitamins that have been simulated to be 87% per day from a natural food source. Even though the response of the immune system is weak, the daily consumption of enough vitamins can play an essential role in delaying the development of an early stage of cancer. This study contributes to the increasing awareness regarding a healthy diet to reduce the risk of some deadly diseases, especially cancer.

Compartments: Whole_organism (size 1) NCIT:C13413

Species
- Normal_cells: initial 1; CL:0000000
- Tumor_cells: initial 1; CL:0001063
- Vitamins: initial 5; NCIT:C944

Reactions
1. Normal_cell_growth: (nothing) => Normal_cells
   modifier: Vitamins (raises the rate)
   rate = Whole_organism * Rate_Law_for_N_increase(r, Normal_cells, beta1, c1, Vitamins)
   GO:0008283
2. Normal_cell_death/inhibition: Normal_cells => (nothing)
   modifier: Tumor_cells (raises the rate)
   rate = Whole_organism * Rate_Law_for_N_decrease(gamma, Normal_cells, Tumor_cells)
   GO:0008219
3. Tumor_cell_growth: (nothing) => Tumor_cells
   modifier: Normal_cells (raises the rate)
   rate = Whole_organism * Rate_Law_for_T_increase(alpha1, Tumor_cells, alpha2, beta2, Normal_cells)
   GO:0008283
4. Tumor_cell_inhibition: Tumor_cells => (nothing)
   modifier: Vitamins (raises the rate)
   rate = Whole_organism * Rate_Law_for_T_decrease(c2, Tumor_cells, Vitamins)
5. Vitamin_intake: (nothing) => Vitamins
   rate = Whole_organism * Constant_flux__irreversible(k1)
   NCIT:C25538
6. Vitamin_decay: Vitamins => (nothing)
   rate = Whole_organism * k2 * Vitamins

Functions
- Constant_flux__irreversible(v) = v
- Rate_Law_for_N_increase(r, N, beta1, c1, V) = r * N * (1 - beta1 * N) + c1 * N * V
- Rate_Law_for_N_decrease(gamma, N, T) = gamma * N * T
- Rate_Law_for_T_increase(alpha1, T, alpha2, beta2, N) = alpha1 * T * (1 - alpha2 * T) + beta2 * N * T
- Rate_Law_for_T_decrease(c2, T, V) = c2 * T * V

Parameters
r = 0.4312; beta1 = 2.99e-06; gamma = 0.9817; alpha1 = 0.4426; alpha2 = 0.4; beta2 = 0.2291; k1 = 0.8976; k2 = 0.9611; c1 = 0.2215; c2 = 0.4975